16-hydroxy-15-methyl-hexadecanoate (cpd31632) in ModelSEED biochemistry

formula C17H33O3, charge -1, mass 285.446; SMILES CC(CO)CCCCCCCCCCCCCC(=O)[O-]; InChIKey ADEHZUFYJHOPKU-UHFFFAOYSA-M

Synonyms: 16-hydroxy-15-methyl-hexadecanoic acid; 16-hydroxy-15-methyl-palmitate; 16-hydroxy-15-methyl-palmitic acid; 16-hydroxy-15-methylhexadecanoate; 16-hydroxy-15-methylpalmitate; omega-hydroxy-15-methyl-hexadecanoate; omega-hydroxy-15-methylhexadecanoate; omega-hydroxyisoheptadecanoate(1-)

MetaCyc CPD-18176; ChEBI 83914

Formed in:
- O2 + 2 H+ + 2 Reduced-ferredoxins + 15-methyl-hexadecanoate <=> H2O + 2 Oxidized-ferredoxins + 16-hydroxy-15-methyl-hexadecanoate (rxn47777)
- NADPH + O2 + H+ + 15-methyl-hexadecanoate => H2O + NADP + 16-hydroxy-15-methyl-hexadecanoate (rxn51828)